ARID5A (AT rich interactive domain 5A (MRF1-like))
Signalling relations curated in SPIKE. Organism: Homo sapiens.

- Interacts with: ATXN1 (IP) [PMID 16713569]